MNXR165819: fatty-acyl-ethyl-ester synthase

Reaction: ethanol (MNXM1108092) + a long-chain fatty acid (MNXM726856) = a long-chain fatty acyl ethyl ester (MNXM732091) + H2O (WATER)
Not balanced or not checked.
EC numbers: 3.1.1.67 (fatty-acyl-ethyl-ester synthase)

The same reaction in each source database:
- Rhea 16641: a long-chain fatty acyl ethyl ester + H2O = a long-chain fatty acid + ethanol + H(+)
